Organism: Homo sapiens

Steps in order:

1. IgG binds LPG1G2 in the amastigote form of Leishmania
The internalization of Leishmania amastigotes by macrophages is thought to be mediated mainly through opsonization with immunoglobulins (Igs) which bind FcγRs, stimulating the uptake (Morehead et al 2002 & Padigel et al. 2005). Glycoinositol phospholipids (GIPLs) are the most abundant glycolipids on the surface of the amastigote form of Leishmania parasites and Buxbaum and colleagues showed that IgG1 in mice, binds the GIPL molecules on the amastigote stage of L. mexicana to subsequently induced the phagocytosis through FcγRs (Buxbaum 2013).
Inputs: IgG [extracellular region] + LPG1G2 [plasma membrane]
Outputs: IgG:LPG1G2 [plasma membrane]
Where:
  IgG = complex of 2 Ig Antibody Light Chain, 2 IgG Heavy Chain
  Ig Antibody Light Chain = any of Ig Kappa, Ig Lambda
  Ig Kappa = complex of Ig Kappa Light Chain V Region, IGKC
  Ig Kappa Light Chain V Region = any of IGKV4-1, IGKV1-5, IGLV(23-?), IGKV A18 (IGKV2-29), Ig kappa chain V region EV15 (IGKV5-2), Ig kappa chain V-I region AG (IGKV1D-33), Ig kappa chain V-I region AU (IGKV1D-33), Ig kappa chain V-I region BAN (IGKV1-16), Ig kappa chain V-I region DEE (IGKV1D-39), Ig kappa chain V-I region Daudi (IGKV1D-39), Ig kappa chain V-I region Gal (IGKV1-17), Ig kappa chain V-I region HK101 (IGKV1D-16), Ig kappa chain V-I region Wes (IGKV1D-12), Ig kappa chain V-II region Cum (IGKV2D-40), Ig kappa chain V-II region FR (IGKV2D-28), Ig kappa chain V-II region RPMI 6410 (IGKV2-30), Ig kappa chain V-III region B6 (IGKV3-20), Ig kappa chain V-III region POM (IGKV3-15), Ig kappa chain V-III region VG (IGKV3-11), IGHV1-2, IGKV1-12, IGKV2-28 (IGKV2D-28), IGKV2D-30, IGKV3D-20
  Ig Lambda = complex of Ig Lambda C region, Ig Lambda Light Chain V Region
  Ig Lambda C region = any of IGLC1, IGLC2, IGLC3, IGLC6, IGLC7
  Ig Lambda Light Chain V Region = any of IGLV8-61(1-?), IGLV4-3, IGLV1-36(1-?), IGLV2-18(1-?), IGLV2-33(1-?), IGLV3-16(1-?), IGLV5-37(1-?), IGLV1-40(1-?), IGLV1-44(1-?), IGLV3-22(1-?), IGLV7-43(1-?), IGLV5-45(1-?), IGLV4-60(1-?), IGLV10-54(1-?), IGLV2-11(1-?), IGLV2-23(1-?), IGLV3-25(1-?), IGLV3-27(1-?), IGLV3-12(1-?), IGLV7-46(1-?), IGLV11-55(1-?), IGLV4-69(1-?), Ig lambda chain V region 4A (IGLV7-43), Ig lambda chain V-I region HA (IGLV1-47), Ig lambda chain V-I region NEW (IGLV1-51), Ig lambda chain V-I region NEWM (IGLV1-40), Ig lambda chain V-I region VOR (IGLV1-44), Ig lambda chain V-II region BOH (IGLV2-11), Ig lambda chain V-II region MGC (IGLV2-8), Ig lambda chain V-II region NEI (IGLV2-23), Ig lambda chain V-II region TOG (IGLV2-14), Ig lambda chain V-III region LOI (IGLV3-21), Ig lambda chain V-III region SH (IGLV3-19), Ig lambda chain V-IV region Bau (IGLV3-1), Ig lambda chain V-IV region Hil (IGLV3-25), Ig lambda chain V-IV region Kern (IGLV3-27), Ig lambda chain V-VI region AR (IGLV6-57)
  IgG Heavy Chain = complex of Ig Heavy Chain V Region, IgG C region
  Ig Heavy Chain V Region = any of IgH heavy chain V-III region VH26 precursor (IGHV3-23), IGHV7-81(1-?), IGHV(1-?), Ig heavy chain V-I region EU (IGHV1-69), Ig heavy chain V-I region HG3 (IGHV1-46), Ig heavy chain V-II region MCE (IGHV2-5), Ig heavy chain V-II region NEWM (IGHV4-59), Ig heavy chain V-II region OU (IGHV2-70), Ig heavy chain V-II region WAH (IGHV4-39), Ig heavy chain V-III region BRO (IGHV3-13), Ig heavy chain V-III region BUT (IGHV3-53), Ig heavy chain V-III region CAM (IGHV3-30), Ig heavy chain V-III region DOB (IGHV3-9), Ig heavy chain V-III region JON (IGHV3-7), Ig heavy chain V-III region KOL (IGHV3-33), Ig heavy chain V-III region TRO (IGHV3-11), Ig heavy chain V-III region WEA (IGHV3-48), Ig heavy chain V-II region ARH-77 (IGHV4-34), IGHV1-2
  IgG C region = any of IGHG1, IGHG2, IGHG3, IGHG4
  IgG:LPG1G2 = complex of IgG, LPG1G2
References, PMID: 23675550, 12117970, 15879134
Followed by: step 3
Leads on, in another pathway, to: IgG:Lma antigens binds FCGR3A:CD3 dimers

2. IgG binds the surface of the amastigote form of Leishmania
The internalization of Leishmania amastigotes by macrophages is thought to be mediated mainly through opsonization with immunoglobulins (Igs) which bind Fc gamma receptors (FCGRs), stimulating their uptake (Morehead et al 2002 & Padigel et al. 2005). Glycoinositol phospholipids (GIPLs) are the most abundant glycolipids on the surface of the amastigote form of Leishmania parasites and Buxbaum and colleagues showed that IgG1 in mice binds GIPL molecules on the amastigote stage of L. mexicana to subsequently induce phagocytosis through FCGRs (Buxbaum 2013).
Inputs: IgG [extracellular region] + Lma amastigote surface [plasma membrane]
Outputs: IgG:Lma amastigote surface [plasma membrane]
Where:
  IgG:Lma amastigote surface = complex of IgG, Lma amastigote surface
References, PMID: 23675550, 21037092, 18070890
Followed by: step 3

3. Opsonized leishmania amastigote binds FCGR3
Leishmania amastigotes parasites opsonized by IgG are more susceptible to be phagocytosed through FcγRs. Nevertheless, besides the phagocytosis induction, the interaction IgG-FcγRs has been implicated in the synthesis induction, of several cytokines (Buxbaum 2013; Chu et al. 2010; Thomas and Buxbaum 2008). In particular, Buxbaum et al. in 2008 showed that IgGs bound glycoinositol phospholipids (GIPLs) of L. Mexicana and that IgG:GIPLs induces the synthesis of IL-10 through FcγRIII.
Inputs: IgG:Lma antigens + FCGRIIIA:CD3G/CD3Z dimers
Outputs: IgG:Lma antigens:FCGR3A:CD3 dimers
Compartment: plasma membrane
Where:
  IgG:Lma antigens = any of IgG:Lma amastigote surface, IgG:LPG1G2
  FCGRIIIA:CD3G/CD3Z dimers = complex of CD3G/CD3Z dimers, FCGR3A
  CD3G/CD3Z dimers = any of CD3G homodimer, CD3G:CD3Z heterodimer, CD3Z homodimer
  CD3G homodimer = complex of 2 CD3G
  CD3G:CD3Z heterodimer = complex of CD3G, CD247-1
  CD3Z homodimer = complex of 2 CD247-1
  IgG:Lma antigens:FCGR3A:CD3 dimers = complex of IgG:Lma antigens, FCGRIIIA:CD3G/CD3Z dimers
References, PMID: 23675550, 21037092, 18070890
Followed by: step 4

4. Sequestering and phosphorylation FCGR3A in lipid rafts
After cross linking, Fc gamma receptors are sequestered to lipid rafts where they are complexed with some of the tyrosine kinases of Src family and undergo phosphorylation on the tyrosine residues contained in conserved ITAM sequences. At least six out of nine members of the Src family kinases (SRC, FYN, FGR, HCK, YES and LYN ) have been identified in the phagocytic cells and are implicated in the initiation of Fc gamma mediated signaling. (Suzuki et al. 2000, Majeed et al. 2001, Kwiatkowska et al. 2003). Some of these kinases have been found associated with specific receptors. In monocytes HCK and LYN have been found associated with FCGRI (Durden et al. 1995), whereas only HCK with FCGRIIA (Ghazizadeh et al. 1994) while FGR in neutrophils (Hamada et al. 1993) and LCK in NK cells with FCGRIIIA (Pignata et al. 1993)
The implication of Src kinases in phosphorylation was first supported by pharmacological findings that herbimycin A, a tyrosine kinase inhibitor relatively specific for Src-family kinases, potently suppressed Fc receptor mediated functions (Greenberg et al. 1993, Suzuki et al. 2000). However, their particular involvement in phagocytosis remains unclear, as targeted disruption of single or multiple Src family genes did not result in significant alterations in phagocytosis (Hunter et al. 1993, Fitzer Attas et al. 2000, Suzuki et al. 2000). HCK, FGR and LYN triple-deficient (-/-) macrophages have shown significant delays in FCGR mediated phagocytosis, but these deficiencies do not completly disrupt the process (Fitzer Attas et al. 2000).
Tyrosine residues Y288 and Y304 (Y282 and Y298 according to the literature reference, it is 6 residues shorter compared to uniprot entry due to an alternate initiation codon usage), within ITAM sequence in the cytoplasmic domain of FCGRIIA are the key target sites that are phosphorylated by Src family kinases (Mitchell et al, 1994). In case of FCGRIA and FCGRIIIA the specific tyrosine residues within ITAMs of the associated gamma/zeta chains are phosphorylated by activated Src family kinases (SFKs) (Park et al. 1993).
Inputs: IgG:Lma antigens:FCGR3A:CD3 dimers [plasma membrane] + ATP [cytosol]
Outputs: ADP [cytosol] + IgG:Lma antigens:FCGR3A:p-CD3 dimers [plasma membrane]
Enzyme or catalyst: Src family kinases (SFKs) [cytosol], protein tyrosine kinase activity (EC 2.7.10.2)
Where:
  IgG:Lma antigens:FCGR3A:p-CD3 dimers = complex of IgG:Lma antigens, FCGR3A:p-CD3 dimers
  FCGR3A:p-CD3 dimers = complex of FCGR3A, p-CD3 dimers
  p-CD3 dimers = any of p-Y160,Y171-CD3G dimer, p-Y160,Y171-CD3G:p-6Y-CD3Z, p-6Y-CD247 dimer
  p-Y160,Y171-CD3G dimer = complex of 2 p-Y160,Y171-CD3G
  p-Y160,Y171-CD3G: with O4'-phospho-L-tyrosine at 160, O4'-phospho-L-tyrosine at 171
  p-Y160,Y171-CD3G:p-6Y-CD3Z = complex of p-6Y-CD247, p-Y160,Y171-CD3G
  p-6Y-CD247: with O4'-phospho-L-tyrosine at 72, O4'-phospho-L-tyrosine at 83, O4'-phospho-L-tyrosine at 111, O4'-phospho-L-tyrosine at 123, O4'-phospho-L-tyrosine at 142, O4'-phospho-L-tyrosine at 153
  p-6Y-CD247 dimer = complex of 2 p-6Y-CD247
  Src family kinases (SFKs) = any of SRC-1, LYN, FGR, Hck-1, Fyn, YES1
References, PMID: 8327512, 8258691, 8405229, 10861086, 8408660, 7521687, 16921024, 8132624, 9000504, 11698501, 10684859, 1372004, 7535819, 12508114
Followed by: step 5

5. SYK binds IgG:Lma antigens:FCGR3A:p-CD3 dimers
SYK is a tyrosine kinase related to ZAP70 that is expressed in all hematopoietic cells and coimmunoprecipitates with the gamma chain associated with FCGRIIIA in macrophages and with FCERI in mast cells. SYK is very important for FCGR phagocytosis and is recruited to these phosphorylated ITAM residues through its two SRC homology 2 (SH2) domains (Agarwal et al. 1993). When SYK kinase expression is inhibited with antisense oligonucleotides both in vitro and in vivo, phagocytosis and inflammation are abolished (Matsuda et al. 1997). The domain structure of SYK comprises a regulatory region at the N-terminus consisting of a pair of SH2 domains separated by an inter-SH2 linker called interdomain A, an SH2-domain-kinase linker termed interdomain B, and a C-terminal kinase domain (Arias-Palomo et al. 2009). In resting state SYK exists in an auto-inhibited conformation by the interactions between the SH2-SH2 regulatory region and the inter-SH2 linker and the catalytic domain. This interdomain interaction reduces the conformational flexibility required by the kinase domain for catalysis (Arias-Palomo et al. 2007). Changes in the orientation of the SH2 domains could control the disruption of the auto inhibitory interactions and the activation of SYK. These movements could be totally or partially induced by the binding to phosphorylated ITAMs and/or phosphorylation of tyrosine residues in interdomain A or B (Arias-Palomo et al. 2009). Tsang et al. suggested that SYK functions as an OR-gate switch with respect to phosphorylation and ITAM binding, as either one stimulus OR the other is sufficient to cause full activation (Tsang et al. 2008).
Inputs: SYK [cytosol] + IgG:Lma antigens:FCGR3A:p-CD3 dimers [plasma membrane]
Outputs: IgG:Lma antigens:FCGR3A:p-CD3 dimers:SYK [plasma membrane]
Where:
  IgG:Lma antigens:FCGR3A:p-CD3 dimers:SYK = complex of SYK, IgG:Lma antigens:FCGR3A:p-CD3 dimers
References, PMID: 8226994, 7522622, 8340414, 7530449, 8862523, 9314552, 18818202, 18021750
Followed by: step 6

6. Phosphorylation of SYK attached to FCGR3A by Src kinases
Multiple sites of phosphorylation are known to exist in SYK, which both regulate its activity and also serve as docking sites for other proteins. Some of these sites include Y131 of interdomain A, Y323, Y348, and Y352 of interdomain B, and Y525 and Y526 within the activation loop of the kinase domain and Y630 in the C-terminus (Zhang et al. 2002, Lupher et al. 1998, Furlong et al. 1997). Phosphorylation of these tyrosine residues disrupts autoinhibitory interactions and results in kinase activation even in the absence of phosphorylated ITAM tyrosines (Tsang et al. 2008). SYK is primarily phosphorylated by Src family kinases and this acts as an initiating trigger by generating few molecules of activated SYK which are then involved in major SYK autophosphorylation (Hillal et al. 1997).
Inputs: IgG:Lma antigens:FCGR3A:p-CD3 dimers:SYK [plasma membrane] + 6 ATP [cytosol]
Outputs: 6 ADP [cytosol] + IgG:Lma antigens:FCGR3A:p-CD3 dimers:p-6Y-SYK [plasma membrane]
Enzyme or catalyst: Src family kinases (SFKs) [cytosol], protein tyrosine kinase activity (EC 2.7.10.2)
Where:
  IgG:Lma antigens:FCGR3A:p-CD3 dimers:p-6Y-SYK = complex of IgG:Lma antigens:FCGR3A:p-CD3 dimers, p-6Y-SYK
  p-6Y-SYK: with O4'-phospho-L-tyrosine at 348, O4'-phospho-L-tyrosine at 352, O4'-phospho-L-tyrosine at 525, O4'-phospho-L-tyrosine at 526, O4'-phospho-L-tyrosine at 131, O4'-phospho-L-tyrosine at 323
References, PMID: 9857068, 9050880, 12417718, 9042338, 18818202
Followed by: step 7
Leads on, in another pathway, to: Recruitment of VAV1 to p-6Y-SYK; CRKII:DOCK180:ELMO binds FCGR3A; VAV1,2,3:PI(3,4,5)P3 binds p-6Y-SYK

7. Recruitment of PLCgamma to membrane due to FCGR3A effect
PLCgamma (PLCG) is recruited to FCGR and the phosphorylated Y342 and Y346 in SYK have been reported to be involved in the interaction of PLCG (Law et al. 1996). PLCG accumulates at the phagocytic cup during FCGR, but the exact role of PLCG in the regulation of phagocytosis is not clear. It may be involved in FCGR signaling by activating PKC through DAG production (Garcia-Garcia & Rosales 2002 )
Inputs: IgG:Lma antigens:FCGR3A:p-CD3 dimers:p-6Y-SYK [plasma membrane] + PLC gamma1,2 [cytosol]
Outputs: IgG:Leishmania surface:p-FCGR3As:p-6Y-SYK:PLCG [plasma membrane]
Where:
  PLC gamma1,2 = any of PLCG1, PLCG2
  IgG:Leishmania surface:p-FCGR3As:p-6Y-SYK:PLCG = complex of IgG:Lma antigens:FCGR3A:p-CD3 dimers:p-6Y-SYK, PLC gamma1,2
References, PMID: 7517665, 12488490, 8657103
Followed by: step 8

8. Phosphorylation and activation of PLCG due to FCGR3A effect
PLCG is tyrosine phosphorylated by either SYK or Src kinases on three tyrosine residues and this phosphorylation enhances the activity of PLCG. Although maximal activation requires binding of PLCG to PIP3 with its plecstrin homology (PH) domain.
Inputs: PIP3 [plasma membrane] + IgG:Leishmania surface:p-FCGR3As:p-6Y-SYK:PLCG [plasma membrane] + 3 ATP [cytosol]
Outputs: IgG:Leishmania surface:p-FCGR3A:p-6Y-SYK:p-3Y-PLCG [plasma membrane] + 3 ADP [cytosol]
Enzyme or catalyst: clustered IgG-Ag:p-FCGRs:p-6Y-SYK:PLCG [plasma membrane], protein tyrosine kinase activity (active unit: p-6Y-SYK) (EC 2.7.10.2)
Where:
  PIP3 = 1-phosphatidyl-1D-myo-inositol 3,4,5-trisphosphate(7-)
  IgG:Leishmania surface:p-FCGR3A:p-6Y-SYK:p-3Y-PLCG = complex of PIP3, p-PLCG, IgG:Lma antigens:FCGR3A:p-CD3 dimers:p-6Y-SYK
  p-PLCG = any of p-Y753,Y759,Y1217-PLCG2, p-PLCG1
  p-Y753,Y759,Y1217-PLCG2: with O4'-phospho-L-tyrosine at 753, O4'-phospho-L-tyrosine at 759, O4'-phospho-L-tyrosine at 1217
  p-PLCG1: with O4'-phospho-L-tyrosine at 472, O4'-phospho-L-tyrosine at 771, O4'-phospho-L-tyrosine at 783, O4'-phospho-L-tyrosine at 1253
  clustered IgG-Ag:p-FCGRs:p-6Y-SYK:PLCG = complex of clustered IgG-Ag:p-FCGRs:p-6Y-SYK, PLC gamma1,2
  clustered IgG-Ag:p-FCGRs:p-6Y-SYK = complex of clustered IgG-Ag:p-FCGRs, p-6Y-SYK
  clustered IgG-Ag:p-FCGRs = complex of Antigen:IgG, p-FCGRs
  Antigen:IgG = complex of IgG, Antigen
  p-FCGRs = any of FCGRIA:p-Y160,Y171-CD3G dimer, FCGRIIIA:p-2Y-CD3G/p-6Y-CD3Z dimers, p-Y288,Y304-FCGR2A
  FCGRIA:p-Y160,Y171-CD3G dimer = complex of FCGR1A, p-Y160,Y171-CD3G dimer
  FCGRIIIA:p-2Y-CD3G/p-6Y-CD3Z dimers = complex of FCGR3A, p-CD3 dimers
  p-Y288,Y304-FCGR2A: with O4'-phospho-L-tyrosine at 288, O4'-phospho-L-tyrosine at 304
References, PMID: 7517665, 15161916, 8657103
Followed by: step 9

9. Release of PLCG from FCGR3A
Activated PLCG translocates to the plasmamembrane and interacts with the inositol ring of the membrane bound phosphatidylinositol 4,5-bisphosphate (PIP2) with its PH domain. The active enzyme promotes intracelllular signaling by catalysing the hydrolysis of PIP2 to generate the second messengers IP3 and DAG.
Inputs: IgG:Leishmania surface:p-FCGR3A:p-6Y-SYK:p-3Y-PLCG
Outputs: PIP3 + p-PLCG + IgG:Lma antigens:FCGR3A:p-CD3 dimers:p-6Y-SYK
Compartment: plasma membrane
References, PMID: 10579907
Followed by: step 10

10. PLC-gamma1 hydrolyses PIP2
On recruitment to plasma membrane PLC-gamma1 then hydrolyses PIP2 producing two second messengers, diacylglycerol (DAG) and inositol 1,4,5-trisphosphate (IP3). IP3 induces a transient increase in intracellular free Ca++, while DAG is a direct activator of protein kinase C (PKC theta). These process have been implicated in many cellular physiological functions like cell proliferation, cell growth and differentiation.
Inputs: PIP2 [plasma membrane] + H2O [cytosol]
Outputs: DAGs [plasma membrane] + IP3 [cytosol]
Enzyme or catalyst: p-PLCG [plasma membrane], phosphatidylinositol-4,5-bisphosphate phospholipase C activity (active unit: p-PLCG1) (EC 3.1.4.11)
Where:
  PIP2 = 1-phosphatidyl-1D-myo-inositol 4,5-bisphosphate(5-)
  DAGs = diglyceride
  IP3 = 1D-myo-inositol 1,4,5-trisphosphate(6-)
References, PMID: 11048639
Follows, from another pathway: Translocation of PLC-gamma1 to PIP2
Followed by: step 11
Leads on, in another pathway, to: Recruitment of PI3K to plasma membrane

11. IP3 binds to the IP3 receptor, opening the endoplasmic reticulum Ca2+ channel
The IP3 receptor (IP3R) is an IP3-gated calcium channel. It is a large, homotetrameric protein, similar to other calcium channel proteins such as ryanodine. The four subunits form a 'four-leafed clover' structure arranged around the central calcium channel. Binding of ligands such as IP3 results in conformational changes in the receptor's structure that leads to channel opening.
Inputs: 4 IP3 [cytosol] + ITPR tetramers [endoplasmic reticulum membrane]
Outputs: ITPR:I(1,4,5)P3 tetramer [endoplasmic reticulum membrane]
Enzyme or catalyst: ITPR tetramers [endoplasmic reticulum membrane], ligand-gated calcium channel activity
Where:
  ITPR tetramers = any of ITPR1 tetramer, ITPR2 tetramer, ITPR3 tetramer
  ITPR1 tetramer = complex of 4 ITPR1
  ITPR2 tetramer = complex of 4 ITPR2
  ITPR3 tetramer = complex of 4 ITPR3
  ITPR:I(1,4,5)P3 tetramer = complex of 4 IP3, ITPR tetramers
Follows, from another pathway: PLC gamma 2-mediated PIP2 hydrolysis; BLNK (SLP-65) Signalosome hydrolyzes phosphatidyinositol bisphosphate forming diacylglycerol and inositol-1,4,5-trisphosphate; Active PLCG1 hydrolyses PIP2; PI(4,5)P2 is hydrolysed to I(1,4,5)P3 and DAG by cytosolic PLC[2] at the plasma membrane; PI(4,5)P2 is hydrolysed to I(1,4,5)P3 and DAG by tethered PLC[1] at the plasma membrane; PL(C)D4:3xCa2+ hydrolse PI(4,5)P2 to I(1,4,5)P3 and DAG at the ER membrane; I(1,3,4,5)P4 is dephosphorylated to I(1,4,5)P3 by PTEN in the cytosol; I(1,4,5)P3 transports from the ER lumen to the cytosol; Activated Phospholipase C beta-1 hydrolyzes 1-Phosphatidyl-D-myo-inositol 4,5-bisphosphate; PIP2 hydrolysis; PLC beta-mediated PIP2 hydrolysis
Followed by: step 12
Leads on, in another pathway, to: Decreasing cGMP concentration promotes intracellular Ca2+ release in response to WNT

12. IP3R:I(1,4,5)P3 tetramer transports Ca2+ from ER lumen to cytosol
IP3 promotes the release of intracellular calcium.
Inputs: Ca2+ [endoplasmic reticulum lumen]
Outputs: Ca2+ [cytosol]
Enzyme or catalyst: ITPR:I(1,4,5)P3 tetramer [endoplasmic reticulum membrane], ligand-gated calcium channel activity (active unit: ITPR tetramers)
Activators (+): IP3 [cytosol]
Negative regulators: AHCYL1:NAD+:ITPR1:I(1,4,5)P3 tetramer [endoplasmic reticulum membrane] (active unit: AHCYL1:NAD+)
Where:
  AHCYL1:NAD+:ITPR1:I(1,4,5)P3 tetramer = complex of ITPR:I(1,4,5)P3 tetramer, AHCYL1:NAD+
  AHCYL1:NAD+ = complex of AHCYL1, NAD
Follows, from another pathway: Active PLCG1 hydrolyses PIP2
Followed by: step 13
Leads on, in another pathway, to: Exocytosis of Insulin; Protein Kinase C beta (PKC-beta, PRKCB) is activated; DAG and Ca+2 bind to PKC and tether it to membrane; STIM1 oligomerizes; Ca-dependent events

13. Calcium binds calmodulin
Upon increase in calcium concentration, calmodulin (CaM) is activated by binding to four calcium ions (Crouch and Klee 1980).
Inputs: 4 Ca2+ + CALM1
Outputs: CALM1:4xCa2+
Compartment: cytosol
Where:
  CALM1:4xCa2+ = complex of 4 Ca2+, CALM1
References, PMID: 7407067
Follows, from another pathway: Transport of Ca++ from platelet dense tubular system to cytoplasm; Calcium influx via CRAC; Calcium Influx via TRPC1; PIEZO1 trimer passively transports cations across the plasma membrane according to their electrochemical gradients; TRPV4 tetramer:CALM1:Ca2+ transports calcium ions (Ca2+) from the extracellular region to the cytosol
Leads on, in another pathway, to: Activation of Calcineurin; Calmodulin binds CAMK4; TRPV4 tetramer binds CALM1:Ca2+ (calmodulin:Ca2+); Calcineurin binds NFATC1,2,3; Activated calmodulin binds ADCY1,ADCY8; MYLK (MLCK) Active Calmodulin Binding; eNOS:Caveolin-1 complex binds to CaM; Calmodulin activates Cam-PDE 1; CaMKII binds activated calmodulin; GRK2 binds CALM1:4Ca2+; Activation of RasGRF; Inactive catalytic PP2B is activated by the binding of calmodulin

14. Adenylate cyclase produces cAMP
Adenylate cyclase is responsive to calcium and calmodulin and produces cAMP. One important physiological role for Calmodulin is the regulation of adenylylcyclases. Four of the ten known adenylylcyclases are calcium sensitive, in particular type 8 (AC8).
Inputs: ATP
Outputs: cAMP + PPi
Compartment: cytosol
Enzyme or catalyst: Adenylate cyclase (Mg2+ cofactor) [plasma membrane], calcium- and calmodulin-responsive adenylate cyclase activity
Activators (+): CALM1:4xCa2+
Negative regulators: G-betagamma [plasma membrane]
Where:
  cAMP = 3',5'-cyclic AMP(1-)
  Adenylate cyclase (Mg2+ cofactor) = complex of 2 Mg2+, Adenylate cyclase
  Adenylate cyclase = any of ADCY2, ADCY3, ADCY4, ADCY6, ADCY7, ADCY9, ADCY1, ADCY5, ADCY8
References, PMID: 16613843, 10075700
Followed by: step 15
Leads on, in another pathway, to: cAMP hydrolysis by PDE4B; cAMP hydrolysis by Cam-PDE 1; PDE4A,C,D hydrolyse cAMP

15. cAMP binds PKA tetramer
Protein kinase A (PKA) regulatory subunit isoforms differ in their tissue specificity and functional characteristics. The isoform activated in response to glucagon signaling is not known.
PKA kinase is a tetramer of two regulatory and two catalytic subunits. The regulatory subunits block the activity of the catalytic subunits.
cAMP binds the regulatory subunits, which leads to dissociation of the tetramer into two active dimers made up of a regulatory and a catalytic subunit.
Inputs: 4 cAMP + PKA tetramer
Outputs: PKA tetramer:4xcAMP
Compartment: cytosol
Where:
  PKA tetramer = complex of 2 PKA regulatory subunit, 2 PRKACA,PRKACB,PRKACG
  PKA regulatory subunit = any of PRKAR1A, PRKAR1B, PRKAR2A, PRKAR2B
  PRKACA,PRKACB,PRKACG = any of PRKACA, PRKACB, PRKACG
  PKA tetramer:4xcAMP = complex of 4 cAMP, PKA tetramer
References, PMID: 16407073
Follows, from another pathway: ATP => 3',5'-cyclic AMP + diphosphate; Adenylate cyclase converts ATP to 3',5'-cyclic AMP (cAMP) and pyrophosphate
Followed by: step 16

16. cAMP induces dissociation of inactive PKA tetramers
The protein kinase A (PKA) regulatory subunit isoforms differ in their tissue specificity and functional characteristics. The specific isoform activated in response to glucagon signaling is not known. The PKA kinase is a tetramer of two regulatory and two catalytic subunits. The regulatory subunits block the catalytic subunits. Binding of cAMP to the regulatory subunit triggers dissociation of the tetramer into two active dimers made up of a regulatory and a catalytic subunit.
Inputs: PKA tetramer:4xcAMP
Outputs: 2 PRKACA,PRKACB,PRKACG + cAMP:PKA regulatory subunit
Compartment: cytosol
Enzyme or catalyst: PKA tetramer:4xcAMP, cAMP binding (active unit: PKA regulatory subunit)
Where:
  cAMP:PKA regulatory subunit = complex of 2 PKA regulatory subunit, 4 cAMP
References, PMID: 16407073
Followed by: step 17
Leads on, in another pathway, to: hormone-sensitive lipase (HSL) + 2 ATP -> phosphorylated HSL + 2 ADP; Phosphorylation of Aquaporin-2 by Protein Kinase A (PKA); PKA phosphorylates NOS3 (eNOS) on serine-633; Phosphorylation of pChREBP (Thr 653) at Ser(196) by PKA; PKA tetramer:cAMP phosphorylates PF2K-Pase

17. PKA catalytic subunit translocates to the nucleus
When cAMP level rises, the PKA catalytic subunit (C subunit) released from the holoenzyme enters the nucleus by passive diffusion whereas termination of signaling to the nucleus involves an active mechanism. In the nucleus, the C subunit binds to the heat-stable protein kinase inhibitor (PKI), and this binding not only inactivates the C subunit but also by conformational change unveils a nuclear export signal in PKI which leads to export of the C-PKI complex from the nucleus.
Inputs: PRKACA,PRKACB,PRKACG [cytosol]
Outputs: PKA catalytic subunits [nucleoplasm]
Where:
  PKA catalytic subunits = any of PRKACA, PRKACB, PRKACG
Followed by: step 18
Leads on, in another pathway, to: Phosphorylation of ChREBP at Thr(653) by PKA

18. PKA phosphorylates CREB1
Protein kinase A (PKA) has two regulatory subunits and two catalytic subunits which are held together to form the holoenzyme and is activated upon binding of cAMP to the regulatory subunits. Once cAMP binds the regulatory subunits, the catalytic subunits are released to carry out phosphorylation of CREB1 at serine residue S133. Only the PKA catalytic subunit alpha, PRKACA, was directly demonstrated to phosphorylate CREB1 at S133, using recombinant mouse and rat proteins, respectively (Gonzalez and Montminy 1989). PKA catalytic subunits beta and gamma (PRKACB and PRKACG) are candidate CREB1 kinases based on indirect evidence and sequence similarity (Nagakura et al. 2002, Liang et al. 2007, James et al. 2009). PRKX is the catalytic subunit of the cAMP dependent protein kinase X, which shares the regulatory subunits and functional properties with the PKA. PRKX is highly expressed in the mouse fetal brain (Li et al. 2005) and is implicated in CREB1 phosphorylation through indirect evidence (Di Pasquale and Stacey 1998, Li et al. 2002).
Inputs: ATP + CREB1
Outputs: ADP + p-S133-CREB1
Compartment: nucleoplasm
Enzyme or catalyst: PRKACA,(PRKACB,PRKACG,PRKX), protein serine/threonine kinase activity (EC 2.7.11.-)
Where:
  p-S133-CREB1: with O-phospho-L-serine at 133
  PRKACA,(PRKACB,PRKACG,PRKX) = any of PRKACA, PRKACB, PRKACG, PRKX
References, PMID: 15879576, 17908236, 12150772, 19244110, 2573431, 12082174, 9733829
Follows, from another pathway: Calmodulin-activated adenylate cyclases ADCY1 and ADCY8 generate cAMP
Followed by: step 19
Leads on, in another pathway, to: CREB binds IL6 promoter; Dimerization of p-S133-CREB1

19. CREB1 binds IL-10 promoter
The IL-10 promoter contains several transcription factor-responsive elements. (Asadullah et al 2003). In macrophages, the major source of IL-10, several receptor-mediated cytokine transcription end up in the activation of IL10 transcription factors, such as CREB (Platzer et al. 1995, Kelly et al 2010 & Sanin et al 2015)
Inputs: p-S133-CREB1 + IL10 gene
Outputs: p-S133-CREB1:IL10 gene
Compartment: nucleoplasm
Where:
  p-S133-CREB1:IL10 gene = complex of p-S133-CREB1, IL10 gene
References, PMID: 20400701, 7547677, 12773629, 26116503
Followed by: step 20

20. IL10 gene produces IL10 protein
The Interleukin 10 (IL10) gene is located at chromosome 1q31-32. It encodes for a protein with the same name that acts as a pleiotropic cytokine expressed primarily by monocytes and to a smaller degree by lymphocytes. IL10 down-regulates the expression of Th1 cytokines, MHC class II and costimulatory molecules on macrophages (Eskdale et al. 1997).
Inputs: IL10 gene [nucleoplasm]
Outputs: IL10 [extracellular region]
Activators (+): p-S133-CREB1:IL10 gene [nucleoplasm]
References, PMID: 9162098

Genes (117): ADCY1, ADCY2, ADCY3, ADCY4, ADCY5, ADCY6, ADCY7, ADCY8, ADCY9, AHCYL1, CALM1, CD247, CD3G, CREB1, FCGR1A, FCGR2A, FCGR3A, FGR, FYN, HCK, IGHG1, IGHG2, IGHG3, IGHG4, IGHV, IGHV1-2, IGHV1-46, IGHV1-69, IGHV2-5, IGHV2-70, IGHV3-11, IGHV3-13, IGHV3-23, IGHV3-30, IGHV3-33, IGHV3-48, IGHV3-53, IGHV3-7, IGHV3-9, IGHV4-34, IGHV4-39, IGHV4-59, IGHV7-81, IGKC, IGKV1-12, IGKV1-16, IGKV1-17, IGKV1-5, IGKV1D-12, IGKV1D-16, IGKV1D-33, IGKV1D-39, IGKV2-29, IGKV2-30, IGKV2D-28, IGKV2D-30, IGKV2D-40, IGKV3-11, IGKV3-15, IGKV3-20, IGKV3D-20, IGKV4-1, IGKV5-2, IGLC1, IGLC2, IGLC3, IGLC6, IGLC7, IGLV, IGLV1-36, IGLV1-40, IGLV1-44, IGLV1-47, IGLV1-51, IGLV10-54, IGLV11-55, IGLV2-11, IGLV2-14, IGLV2-18, IGLV2-23, IGLV2-33, IGLV2-8, IGLV3-1, IGLV3-12, IGLV3-16, IGLV3-19, IGLV3-21, IGLV3-22, IGLV3-25, IGLV3-27, IGLV4-3, IGLV4-60, IGLV4-69, IGLV5-37, IGLV5-45, IGLV6-57, IGLV7-43, IGLV7-46, IGLV8-61, IL10, ITPR1, ITPR2, ITPR3, LYN, PLCG1, PLCG2, PRKACA, PRKACB, PRKACG, PRKAR1A, PRKAR1B, PRKAR2A, PRKAR2B, PRKX, SRC, SYK, YES1
Leishmania major genes: LPG1G2

These steps make up the pathway: FCGR3A-mediated IL10 synthesis
Reactome R-HSA-9664323; GO: negative regulation of inflammatory response to antigenic stimulus (GO:0002862)

Part of: Anti-inflammatory response favouring Leishmania parasite infection

Interleukin 10 (IL-10) is an important immunoregulatory cytokine produced by many cell populations; in macrophages it is induced after the stimulation of TLRs, Fcγ receptors or by the TLR-FcγR crosstalk (Vogelpoel et al. 2014 & Saninet al. 2015). Classically, its function is considered to be the limitation and termination of inflammatory responses and the regulation of differentiation of several immune cells (Asadullah et al. 2003). There is increasing evidence of the role of IL-10 in parasite infection outcomes either as a protective or a pathological mediator (Asadullah et al. 2003). In the context of the parasitic disease cutaneous leishmaniasis, Leishmania amastigotes opsonized by IgG induce IL-10 response through FcγRs, which in turn supresses the killing mechanisms in phagocytic cells. (Chu et al. 2010).
References, PMID: 21037092, 25392121, 12773629, 26116503